Reaction catalysed:
- Cleavage of non-polar aliphatic amino-acids at the P1 position, with a preference for Val, Ile and Met. At the P2 and P3 positions, Arg is selected most strongly with a secondary preference for other hydrophilic residues

Swiss-Prot proteins (15 in 15 organisms):
- Bos taurus (Bovine): HTRA2 (A0JNK3)
- Drosophila ananassae (Fruit fly): HtrA2 (B3LVG7)
- Drosophila erecta (Fruit fly): HtrA2 (B3P3J9)
- Drosophila grimshawi (Hawaiian fruit fly) (Idiomyia grimshawi): HtrA2 (B4JTT7)
- Drosophila melanogaster (Fruit fly): HtrA2 (Q9VFJ3)
- Drosophila mojavensis (Fruit fly): HtrA2 (B4K835)
- Drosophila persimilis (Fruit fly): HtrA2 (B4G316)
- Drosophila pseudoobscura pseudoobscura (Fruit fly): HtrA2 (Q297U2)
- Drosophila sechellia (Fruit fly): HtrA2 (B4HEM8)
- Drosophila simulans (Fruit fly): HtrA2 (B4QZU6)
- Drosophila virilis (Fruit fly): HtrA2 (B4LY58)
- Drosophila willistoni (Fruit fly): HtrA2 (B4N937)
- Drosophila yakuba (Fruit fly): HtrA2 (B4PST0)
- Homo sapiens (Human): HTRA2 (O43464)
- Mus musculus (Mouse): Htra2 (Q9JIY5)

This is EC 3.4.21.108, HtrA2 peptidase.
Other names: high temperature requirement protein A2; HtrA2 protease; Omi stress-regulated endoprotease; serine proteinase OMI
Class: Hydrolases (EC 3.-.-.-) > Acting on peptide bonds (peptidases) (EC 3.4.-.-) > Serine endopeptidases (EC 3.4.21.-)
Comments:
- Up-regulated in mammalian cells in response to stress induced by both heat shock and tunicamycin treatment.
- Can induce apoptosis in a caspase-independent manner through its peptidase activity and in a caspase-dependent manner by disrupting the interaction between caspase and the inhibitor of apoptosis (IAP).
- Belongs to peptidase family S1B.
